pevonedistat
organism not stated, Comparative Toxicogenomics Database, MeSH C539933

Pevonedistat results in decreased activity of protein:
- NEDD8 (PMID 30067223)
